# 16alpha-Hydroxyestrone
KEGG compound C05300

Properties
Formula: C18H22O3
Exact mass: 286.1569
Mol weight: 286.36

Reactions
Estrone + H+ + Oxygen + NADPH <=> 16alpha-Hydroxyestrone + NADP+ + H2O (R02356, EC 1.14.14.1, 1.14.14.-)
Estriol + NAD+ <=> 16alpha-Hydroxyestrone + NADH + H+ (R04681, EC 1.1.1.62)
Estriol + NADP+ <=> 16alpha-Hydroxyestrone + NADPH + H+ (R04682, EC 1.1.1.62)

Pathways
Steroid hormone biosynthesis (map00140)
Metabolic pathways (map01100)

Classification
Compounds with biological roles > Hormones and transmitters > Steroid hormones > Estrogens
Lipids > ST  Sterol lipids > ST02 Steroids > ST0201 C18 steroids (estrogens) and derivatives

Cross-references
CAS: 566-76-7
PubChem: 7684
LIPIDMAPS: LMST02010041
PDB-CCD: J2Z[PDBj]
NIKKAJI: J130.683I
